BioModels BIOMD0000000450: Reyes-Palomares2012 -  a combined model hepatic polyamine and sulfur aminoacid metabolism - version2 (part 2 of 2)

Organism: Mammalia
Publication: PMID 21814788
Annotated as: GO:0000096, GO:0006595

Reyes-Palomares2012 - a combined model hepatic polyamine and sulfur aminoacid metabolism - version2
Mammalian polyamine metabolism consists of a bi-cycle with two required entrances, omithine and S-adenosyl methionine (SAM), and several alternative exists. The relevant regulatory roles of the short half-life enzymes ornithine decarboxylase (ODC), S-adenosyl methione decarboxylase (SAMDC) and spermindine/spermine acetyl transferase (SSAT) in polyamine metabolism are well studied, and has been modelled here.
This model is described in the article:
A combined model of hepatic polyamine and sulfur amino acid metabolism to analyze S-adenosyl methionine availability.
Reyes-Palomares A, Montañez R, Sánchez-Jiménez F, Medina MA
Amino Acids, February 2012, Volume 42, Issue 2-3, pp 597-610
Abstract:
Many molecular details remain to be uncovered concerning the regulation of polyamine metabolism. A previous model of mammalian polyamine metabolism showed that S-adenosyl methionine availability could play a key role in polyamine homeostasis. To get a deeper insight in this prediction, we have built a combined model by integration of the previously published polyamine model and one-carbon and glutathione metabolism model, published by different research groups. The combined model is robust and it is able to achieve physiological steady-state values, as well as to reproduce the predictions of the individual models. Furthermore, a transition between two versions of our model with new regulatory factors added properly simulates the switch in methionine adenosyl transferase isozymes occurring when the liver enters in proliferative conditions. The combined model is useful to support the previous prediction on the role of S-adenosyl methionine availability in polyamine homeostasis. Furthermore, it could be easily adapted to get deeper insights on the connections of polyamines with energy metabolism.
Notes by the author:
This model combines BIOMD0000000190 and BIOMD0000000268 from BioModels Database, both models include corrections respect to their originals publications.
To simulate a MATI/MATIII switch to MATII in proliferating liver:
We set to 0 the Vmax parameters of MATI and MATIII
We included MATII reaction equation.
We add a regulation factor dependent of SAM levels in ODC and SAMDCe rates of synthesis (66.5/[SAM]).
H2O2 was increased in a 50 % according to an initial state ofproliferating and regenerating liver.

67. V_PAO_AS: Acetylspermine <=> Spermidine
   modifiers: Acetylspermidine (lowers the rate), Spermine (lowers the rate), Spermidine, Acetylspermine
   rate = cytosol * function_4_V_PAO_AS_1(Kmadpao, Kmaspao, Kmdpao, Kmspao, Vmpao, species_3, species_4, species_5, species_6)
   with Kmadpao = 14, Kmaspao = 0.6, Kmdpao = 50, Kmspao = 15, Vmpao = 621
68. V_SPDS: dcSAM + Putrescine <=> Spermidine
   modifiers: dcSAM, Putrescine, Spermidine
   rate = cytosol * function_4_V_SPDS_1(KaSpds, Kiaspds, Kidspds, Kpspds, Vmspds, species_1, species_2, species_4)
   with KaSpds = 0.3, Kiaspds = 0.8, Kidspds = 100, Kpspds = 40, Vmspds = 657
69. V_SPMS: dcSAM + Spermidine <=> Spermine
   modifiers: dcSAM, Spermine, Spermidine
   rate = cytosol * function_4_V_SPMS_1(Kaspms, Kdspms, Kiaspms, Kisspms, Vmspms, species_1, species_3, species_4)
   with Kaspms = 0.1, Kdspms = 60, Kiaspms = 0.06, Kisspms = 25, Vmspms = 193.8
70. V_COA: Acetyl-CoA => CoA
   modifiers: Acetyl-CoA
   rate = cytosol * parameter_15 * species_8
71. V_ACCOA: CoA => Acetyl-CoA
   modifiers: CoA
   rate = cytosol * parameter_14 * species_9
72. V_PUT_efflux: Putrescine => (nothing)
   modifiers: Putrescine
   rate = cytosol * k1 * species_2
   with k1 = 0.6
73. V_AD_efflux: Acetylspermidine => (nothing)
   modifiers: Acetylspermidine
   rate = cytosol * k1 * species_6
   with k1 = 0.6
74. V_MATII: c_Methionine <=> SAM
   modifiers: SAM, c_Methionine
   rate = cytosol * function_4_V_MATII(Ki, Km, met, parameter_19, sam)
   with Ki = 50, Km = 4

Rules and equations
- tot_cfol = c_5mf + c_2cf + c_1cf + c_10f + c_dhf + c_thf
- tot_mfol = m_thf + m_2cf + m_1cf + m_10f
- daytime = time - 24 * floor(time / 24)
- aa_input = {breakfast if 7 <= daytime and daytime <= 10; otherwise {lunch if 12 <= daytime and daytime <= 15; otherwise {dinner if 18 <= daytime and daytime <= 21; otherwise fasting}}}
- b_met = aa_input * b_met_basal
- b_ser = aa_input * b_ser_basal
- V_oGly_b = aa_input * V_oGly_b_basal
- V_oCys_b = aa_input * V_oCys_b_basal
- V_oGlu_b = aa_input * V_oGlu_b_basal
- parameter_14 = parameter_16
- parameter_15 = 3 * parameter_16
- parameter_17 = species_3 + species_4
- parameter_18 = 100 * parameter_16 / 0.24
- d(parameter_1)/dt = 60 * 65.06 / sam * parameter_7 * 1 / (1 + parameter_5 * (species_4 + species_3)) - parameter_6 * parameter_4 * parameter_1
- d(parameter_2)/dt = 60 * parameter_9 * (1 - 1 / (1 + parameter_5 * (species_4 + species_3))) - parameter_8 * 1 / (1 + parameter_5 * (species_4 + species_3)) * parameter_2
- d(parameter_3)/dt = 60 * 65.06 / sam * parameter_11 * 1 / (1 + parameter_5 * (species_4 + species_3)) - parameter_10 * parameter_3
- d(parameter_4)/dt = 1 * parameter_13 * (1 - 1 / (1 + parameter_5 * 0.01 * (species_4 + species_3))) - parameter_12 * parameter_4

Functions
- function_4_b_glu_loss_1(b_glu) = 0.1 * b_glu
- function_1(v) = v
- function_4_VmHCOOHc_1(c_coo, cytosol, k_in_coo, k_out_coo, m_coo, mito) = k_in_coo * m_coo * mito / 3 - k_out_coo * c_coo * cytosol
- function_4_b_cys_cystine_conv_1(b_cys) = 0.25 * b_cys
- function_4_b_gsg_decomp_1(b_gsg) = 67.5 * b_gsg
- function_4_b_cys_loss_1(b_cys) = 0.1 * b_cys
- function_4_b_gsh_decomp_1(b_gsh) = 90 * b_gsh
- function_4_V_GDC_1(K_gly_GDC, K_thf_GDC, Vm_GDC, m_gly, m_thf) = Vm_GDC * m_thf * m_gly / ((K_thf_GDC + m_thf) * (K_gly_GDC + m_gly))
- function_4_b_gsg_loss_1(b_gsg) = 7.5 * b_gsg
- function_4_VmNE_1(HCHO, k1_mNE, k2_mNE, m_2cf, m_thf, mito) = mito * (k1_mNE * m_thf * HCHO - k2_mNE * m_2cf)
- function_4_b_gsh_loss_1(b_gsh) = 0.7 * b_gsh
- function_4_b_gly_loss_1(b_gly) = 0.1 * b_gly
- function_4_VmFTD_1(K_10f_FTD, Vm_mFTD, m_10f) = Vm_mFTD * m_10f / (K_10f_FTD + m_10f)
- MM_twosubst(Vmax, Km1, Km2, S1, S2) = Vmax * S1 * S2 / ((Km1 + S1) * (Km2 + S2))
- MM(Vmax, Km, S) = Vmax * S / (Km + S)
- function_4_V_c_gshLb_1(K_gshLb, V_gshLb, c_gsh, cytosol, h_gshLb) = cytosol * V_gshLb * c_gsh^h_gshLb / (K_gshLb^h_gshLb + c_gsh^h_gshLb)
- function_4_V_MS_1(H2O2, K_5mf_MS, K_hcy_MS, Ki_MS, Vm_MS, c_5mf, hcy, ssH2O2) = MM_twosubst(Vm_MS, K_5mf_MS, K_hcy_MS, c_5mf, hcy) * (ssH2O2 + Ki_MS) / (H2O2 + Ki_MS)
- function_4_V_DHFR_1(K_NADPH_DHFR, K_dhf_DHFR, NADPH, Vm_DHFR, c_dhf) = Vm_DHFR * c_dhf * NADPH / ((K_dhf_DHFR + c_dhf) * (K_NADPH_DHFR + NADPH))
- function_4_VcFTD_1(K_10f_FTD, Vm_cFTD, c_10f) = Vm_cFTD * c_10f / (K_10f_FTD + c_10f)
- function_4_V_PGT_1(GAR, K_10f_PGT, K_GAR_PGT, Vm_PGT, c_10f) = Vm_PGT * c_10f * GAR / ((K_10f_PGT + c_10f) * (K_GAR_PGT + GAR))
- function_4_VcFTS_1(K_coo_cFTS, K_thf_cFTS, Vm_cFTS, c_coo, c_thf) = Vm_cFTS * c_thf * c_coo / ((K_thf_cFTS + c_thf) * (K_coo_cFTS + c_coo))
- function_4_VcSHMT_1(K_2cf_SHMT, K_gly_SHMT, K_ser_SHMT, K_thf_SHMT, Vf_cSHMT, Vr_cSHMT, c_2cf, c_gly, c_ser, c_thf) = MM_twosubst(Vf_cSHMT, K_thf_SHMT, K_ser_SHMT, c_thf, c_ser) - MM_twosubst(Vr_cSHMT, K_gly_SHMT, K_2cf_SHMT, c_gly, c_2cf)
- function_4_VcNE_1(HCHO, c_2cf, c_thf, cytosol, k1_cNE, k2_cNE) = cytosol * (k1_cNE * c_thf * HCHO - k2_cNE * c_2cf)
- function_4_V_TS_1(DUMP, K_2cf_TS, K_DUMP_TS, Vm_TS, c_2cf) = Vm_TS * DUMP * c_2cf / ((K_DUMP_TS + DUMP) * (K_2cf_TS + c_2cf))
- function_4_V_MTHFR_1(K_2cf_MTHFR, K_NADPH_MTHFR, NADPH, Vm_MTHFR, c_2cf, sah, sam) = MM_twosubst(Vm_MTHFR, K_2cf_MTHFR, K_NADPH_MTHFR, c_2cf, NADPH) * 72 / (10 + sam - sah)
- function_4_VcMTD_1(K_1cf_MTD, K_2cf_MTD, Vf_cMTD, Vr_cMTD, c_1cf, c_2cf) = MM(Vf_cMTD, K_2cf_MTD, c_2cf) - MM(Vr_cMTD, K_1cf_MTD, c_1cf)
- function_4_VcMTCH_1(K_10f_MTCH, K_1cf_MTCH, Vf_cMTCH, Vr_MTCH, c_10f, c_1cf) = MM(Vf_cMTCH, K_1cf_MTCH, c_1cf) - MM(Vr_MTCH, K_10f_MTCH, c_10f)
- function_4_V_ART_1(K_10f_ART, K_aic_ART, Vm_ART, aic, c_10f) = Vm_ART * c_10f * aic / ((K_10f_ART + c_10f) * (K_aic_ART + aic))
- function_4_V_BHMT_1(BET, H2O2, K_bet_BHMT, K_hcy_BHMT, Ki_BHMT, Vm_BHMT, cytosol, hcy, sah, sam, ssH2O2) = cytosol * exp((-0.0021) * (sam + sah)) * exp(0.0021 * 102.6) * MM_twosubst(Vm_BHMT, K_hcy_BHMT, K_bet_BHMT, hcy, BET) * (ssH2O2 + Ki_BHMT) / (H2O2 + Ki_BHMT)
- function_4_V_MATI_1(Ki_MAT1, Km_MAT1, Vm_MAT1, c_gsg, met, sam) = Vm_MAT1 * met / (Km_MAT1 + met) * (0.23 + 0.8 * exp((-0.0026) * sam)) * (Ki_MAT1 + 66.71) / (Ki_MAT1 + c_gsg)
- function_4_V_MATIII_1(Ka_MAT3, Ki_MAT3, Km_MAT3, Vm_MAT3, c_gsg, met, sam) = Vm_MAT3 * met^1.21 / (Km_MAT3 + met^1.21) * (1 + 7.2 * sam^2 / (Ka_MAT3^2 + sam^2)) * (Ki_MAT3 + 66.71) / (Ki_MAT3 + c_gsg)
- function_4_V_GNMT_1(K_gly_GNMT, K_sam_GNMT, Ki_GNMT, Vm_GNMT, c_5mf, c_gly, cytosol, sah, sam) = cytosol * MM_twosubst(Vm_GNMT, K_sam_GNMT, K_gly_GNMT, sam, c_gly) * 1 / (1 + sah / Ki_GNMT) * 4.8 / (0.35 + c_5mf)
- function_4_V_DNMT_1(Ki_DNMT, Km_DNMT, Vm_DNMT, sah, sam) = Vm_DNMT * sam / (Km_DNMT * (1 + sah / Ki_DNMT) + sam)
- function_4_V_SAHH_1(K_hcy_SAHH, K_sah_SAHH, Vf_SAHH, Vr_SAHH, hcy, sah) = MM(Vf_SAHH, K_sah_SAHH, sah) - MM(Vr_SAHH, K_hcy_SAHH, hcy)
- function_4_gluconeogenesis_ser_1(c_ser) = 1.2 * c_ser
- function_4_V_CBS_1(H2O2, K_hcy_CBS, K_ser_CBS, Ka_CBS, Vm_CBS, c_ser, hcy, sah, sam, ssH2O2) = MM_twosubst(Vm_CBS, K_hcy_CBS, K_ser_CBS, hcy, c_ser) * ((30 / 102.59)^2 + 1) / ((30 / (sam + sah))^2 + 1) * (H2O2 + Ka_CBS) / (ssH2O2 + Ka_CBS)
- function_4_V_CTGL_1(K_cyt_CTGL, Vm_CTGL, cyt) = Vm_CTGL * cyt / (K_cyt_CTGL + cyt)
- function_4_V_GCS_1(H2O2, K_cys_GCS, K_glu_GCS, Ka_GCS, Ke_GCS, Ki_GCS, Kp_GCS, Vm_GCS, c_cys, c_glu, c_gsh, glc, ssH2O2) = Vm_GCS * (c_cys * c_glu - glc / Ke_GCS) / (K_cys_GCS * K_glu_GCS + c_glu * K_cys_GCS + c_cys * (K_glu_GCS * (1 + c_gsh / Ki_GCS) + c_glu) + glc / Kp_GCS + c_gsh / Ki_GCS) * (H2O2 + Ka_GCS) / (ssH2O2 + Ka_GCS)
- function_4_V_GS_1(K_glc_GS, K_gly_GS, Ke_GS, Kp_GS, Vm_GS, c_gly, c_gsh, glc) = Vm_GS * (c_gly * glc - c_gsh / Ke_GS) / (K_gly_GS * K_glc_GS + glc * K_gly_GS + c_gly * (K_glc_GS + glc) + c_gsh / Kp_GS)
- function_4_c_glu_usage_1(c_glu) = 0.07 * c_glu
- function_4_cys_usage_1(c_cys) = 0.35 * c_cys^2 / 200
- function_4_V_GPX_1(H2O2, K_H2O2_GPX, K_gsh_GPX, Vm_GPX, c_gsh) = Vm_GPX * (c_gsh / (K_gsh_GPX + c_gsh))^2 * H2O2 / (K_H2O2_GPX + H2O2)
- function_4_V_GR_1(K_NADPH_GR, K_gsg_GR, NADPH, Vm_GR, c_gsg) = Vm_GR * c_gsg * NADPH / ((K_gsg_GR + c_gsg) * (K_NADPH_GR + NADPH))
- function_4_c_gsh_degr_1(c_gsh) = 0.002 * c_gsh
- function_4_c_gsg_degr_1(c_gsg) = 0.1 * c_gsg
- function_4_V_ODC_1(Kipodc, Kmodc, parameter_1, species_2, species_7) = parameter_1 * species_7 / (Kmodc * (1 + species_2 / Kipodc) + species_7)
- function_4_V_SAMDC_1(Kapsamdc, Kiasamdc, Kissamdc, Kmsamdc, parameter_3, sam, species_1, species_2, species_3) = parameter_3 / (1 + species_3 / Kissamdc) * sam / (Kmsamdc * (1 + Kapsamdc / species_2 + species_1 / Kiasamdc) + sam)
- function_4_V_SSAT_S_1(C, Kmaccoassat, Kmcoassat, Kmdssat, Kmsssat, parameter_2, species_3, species_4, species_8, species_9) = 1 / C * parameter_2 * species_3 * species_8 / (Kmsssat * (1 + species_4 / Kmdssat) * Kmaccoassat * (1 + species_9 / Kmcoassat) + Kmaccoassat * (1 + species_9 / Kmcoassat) * species_3 + Kmsssat * (1 + species_4 / Kmdssat) * species_8 + species_3 * species_8)
- function_4_V_SSAT_D_1(Kmaccoassat, Kmcoassat, Kmdssat, Kmsssat, parameter_2, species_3, species_4, species_8, species_9) = parameter_2 * species_4 * species_8 / (Kmdssat * (1 + species_3 / Kmsssat) * Kmaccoassat * (1 + species_9 / Kmcoassat) + Kmaccoassat * (1 + species_9 / Kmcoassat) * species_4 + Kmdssat * (1 + species_3 / Kmsssat) * species_8 + species_4 * species_8)
- function_4_V_PAO_AS_1(Kmadpao, Kmaspao, Kmdpao, Kmspao, Vmpao, species_3, species_4, species_5, species_6) = Vmpao * species_5 / (Kmaspao * (1 + species_6 / Kmadpao + species_5 / Kmaspao + species_4 / Kmdpao + species_3 / Kmspao))
- function_4_V_PAO_AD_1(Kmadpao, Kmaspao, Kmdpao, Kmspao, Vmpao, species_3, species_4, species_5, species_6) = Vmpao * species_6 / (Kmadpao * (1 + species_6 / Kmadpao + species_5 / Kmaspao + species_4 / Kmdpao + species_3 / Kmspao))
- function_4_V_SPDS_1(KaSpds, Kiaspds, Kidspds, Kpspds, Vmspds, species_1, species_2, species_4) = Vmspds * species_1 * species_2 / (Kiaspds * Kpspds * (1 + species_4 / Kidspds) + Kpspds * species_1 + KaSpds * (1 + species_4 / Kidspds) * species_2 + species_1 * species_2)
- function_4_V_SPMS_1(Kaspms, Kdspms, Kiaspms, Kisspms, Vmspms, species_1, species_3, species_4) = Vmspms * species_1 * species_4 / (Kiaspms * Kdspms * (1 + species_3 / Kisspms) + Kdspms * species_1 + Kaspms * (1 + species_3 / Kisspms) * species_4 + species_1 * species_4)
- function_4_V_MATII(Ki, Km, met, parameter_19, sam) = parameter_19 / (1 + (Km * (1 + sam / Ki) / met)^0.76)
- function_4_V_SDH_1(K_src_SDH, K_thf_SDH, Vm_SDH, m_thf, mito, src) = mito * MM_twosubst(Vm_SDH, K_thf_SDH, K_src_SDH, m_thf, src)
- function_4_V_b_GLU_c_1(K_bglutc, V_bglutc, b_glu, c_glu, cytosol, k_out_glu) = cytosol * (MM(V_bglutc, K_bglutc, b_glu) - k_out_glu * c_glu)
- function_4_VmGLYc_1(K_cgly, K_mgly, V_cgly, V_mgly, c_gly, cytosol, m_gly, mito) = MM(V_mgly, K_mgly, m_gly) * mito * 1 / 3 - MM(V_cgly, K_cgly, c_gly) * cytosol
- function_4_V_b_SER_c_1(K_bserc, V_bserc, b_ser, c_ser, cytosol, k_out_ser) = cytosol * (MM(V_bserc, K_bserc, b_ser) - k_out_ser * c_ser)
- function_4_VmSHMT_1(K_2cf_SHMT, K_gly_SHMT, K_ser_SHMT, K_thf_SHMT, Vf_mSHMT, Vr_mSHMT, m_2cf, m_gly, m_ser, m_thf) = MM_twosubst(Vf_mSHMT, K_thf_SHMT, K_ser_SHMT, m_thf, m_ser) - MM_twosubst(Vr_mSHMT, K_gly_SHMT, K_2cf_SHMT, m_gly, m_2cf)
- function_4_V_c_gshHb_1(K_gshHb, V_gshHb, c_gsh, cytosol) = cytosol * MM(V_gshHb, K_gshHb, c_gsh)
- function_4_V_b_MET_c_1(K_bmetc, V_bmetc, b_met, cytosol, k_out_met, met) = cytosol * (MM(V_bmetc, K_bmetc, b_met) - k_out_met * met)
- function_4_V_b_GLY_c_1(K_bglyc, V_bglyc, b_gly, c_gly, cytosol, k_out_gly) = cytosol * (MM(V_bglyc, K_bglyc, b_gly) - k_out_gly * c_gly)
- function_4_VmFTS_1(K_10f_mFTS, K_coo_mFTS, K_thf_mFTS, Vf_mFTS, Vr_mFTS, m_10f, m_coo, m_thf) = MM_twosubst(Vf_mFTS, K_thf_mFTS, K_coo_mFTS, m_thf, m_coo) - MM(Vr_mFTS, K_10f_mFTS, m_10f)
- function_4_VmMTD_1(K_1cf_MTD, K_2cf_MTD, Vf_mMTD, Vr_MTD, m_1cf, m_2cf) = MM(Vf_mMTD, K_2cf_MTD, m_2cf) - MM(Vr_MTD, K_1cf_MTD, m_1cf)
- function_4_V_DMGD_1(K_dmg_DMGD, K_thf_DMGD, Vm_DMGD, dmg, m_thf, mito) = mito * MM_twosubst(Vm_DMGD, K_thf_DMGD, K_dmg_DMGD, m_thf, dmg)
- function_4_VmMTCH_1(K_10f_MTCH, K_1cf_MTCH, Vf_mMTCH, Vr_MTCH, m_10f, m_1cf) = MM(Vf_mMTCH, K_1cf_MTCH, m_1cf) - MM(Vr_MTCH, K_10f_MTCH, m_10f)
- function_4_V_b_CYS_c_1(K_bcysc, V_bcysc, b_cys, cytosol) = cytosol * MM(V_bcysc, K_bcysc, b_cys)
- function_4_V_c_gsgLb_1(K_gsgLb, V_gsgLb, c_gsg, cytosol) = cytosol * MM(V_gsgLb, K_gsgLb, c_gsg)
- function_4_VmSERc_1(K_cser, K_mser, V_cser, V_mser, c_ser, cytosol, m_ser, mito) = (MM(V_mser, K_mser, m_ser) * mito / 3 - MM(V_cser, K_cser, c_ser)) * cytosol
- function_4_V_c_gsgHb_1(K_gsgHb, V_gsgHb, c_gsg, cytosol) = cytosol * MM(V_gsgHb, K_gsgHb, c_gsg)

Parameters
V_gshHb = 150; K_gshHb = 150; V_gshLb = 1100; h_gshLb = 3; K_gshLb = 3000; V_gsgHb = 40; K_gsgHb = 1250; V_gsgLb = 4025; K_gsgLb = 7100; V_bcysc = 14950; K_bcysc = 2100; V_bglutc = 28000
K_bglutc = 300; k_out_glu = 1; V_bglyc = 4600; K_bglyc = 150; k_out_gly = 1; V_bserc = 2700; K_bserc = 150; k_out_ser = 1; V_bmetc = 913.4; K_bmetc = 150; k_out_met = 1; Vm_mFTD = 1050
K_10f_FTD = 20; Vf_mSHMT = 11440; K_thf_SHMT = 50; K_ser_SHMT = 600; Vr_mSHMT = 3e+07; K_gly_SHMT = 10000; K_2cf_SHMT = 3200; Vf_mFTS = 2000; K_thf_mFTS = 3; K_coo_mFTS = 43; Vr_mFTS = 6300; K_10f_mFTS = 22
k1_mNE = 0.03; k2_mNE = 20; Vm_GDC = 15000; K_thf_GDC = 50; K_gly_GDC = 3400; Vm_SDH = 15000; K_thf_SDH = 50; K_src_SDH = 320; Vm_DMGD = 15000; K_thf_DMGD = 50; K_dmg_DMGD = 50; Vf_mMTD = 180000
K_2cf_MTD = 2; Vr_MTD = 594000; K_1cf_MTD = 10; Vf_mMTCH = 790000; K_1cf_MTCH = 250; Vr_MTCH = 20000; K_10f_MTCH = 100; V_mser = 10000; K_mser = 5700; V_cser = 10000; K_cser = 5700; k_in_coo = 100
k_out_coo = 100; V_mgly = 10000; K_mgly = 5700; V_cgly = 10000; K_cgly = 5700; Vm_MS = 500; K_5mf_MS = 25; K_hcy_MS = 1; ssH2O2 = 0.01; Ki_MS = 0.01; Vm_DHFR = 2000; K_dhf_DHFR = 0.5
K_NADPH_DHFR = 4; Vm_cFTD = 500; Vm_PGT = 24300; K_10f_PGT = 4.9; K_GAR_PGT = 520; Vm_cFTS = 3900; K_thf_cFTS = 3; K_coo_cFTS = 43; Vf_cSHMT = 5200; Vr_cSHMT = 1.5e+07; k1_cNE = 0.03; k2_cNE = 22
Vm_TS = 5000; K_DUMP_TS = 6.3; K_2cf_TS = 14; Vm_MTHFR = 5300; K_2cf_MTHFR = 50; K_NADPH_MTHFR = 16; Vf_cMTD = 80000; Vr_cMTD = 600000; Vf_cMTCH = 500000; Vm_ART = 55000; K_10f_ART = 5.9; K_aic_ART = 100
Vm_BHMT = 2160; K_hcy_BHMT = 12; K_bet_BHMT = 100; Ki_BHMT = 0.01; Vm_MAT1 = 0; Km_MAT1 = 41; Ki_MAT1 = 2140; Vm_MAT3 = 0; Km_MAT3 = 300; Ka_MAT3 = 360; Ki_MAT3 = 4030; Vm_GNMT = 260
K_sam_GNMT = 63; K_gly_GNMT = 130; Ki_GNMT = 18; Vm_DNMT = 180; Km_DNMT = 1.4; Ki_DNMT = 1.4; Vf_SAHH = 320; K_sah_SAHH = 6.5; Vr_SAHH = 4530; K_hcy_SAHH = 150; Vm_CBS = 420000; K_hcy_CBS = 1000
K_ser_CBS = 2000; Ka_CBS = 0.035; Vm_CTGL = 1500; K_cyt_CTGL = 500; Vm_GCS = 3600; Ke_GCS = 5597; K_cys_GCS = 100; K_glu_GCS = 1900; Ki_GCS = 8200; Kp_GCS = 300; Ka_GCS = 0.01; Vm_GS = 5400
Ke_GS = 5600; K_gly_GS = 300; K_glc_GS = 22; Kp_GS = 30; Vm_GPX = 4500; K_gsh_GPX = 1330; K_H2O2_GPX = 0.09; Vm_GR = 892.5; K_gsg_GR = 107; K_NADPH_GR = 10.4; dinner = 1; lunch = 1
breakfast = 1; fasting = 1; b_met_basal = 30; b_ser_basal = 150; V_oGly_b_basal = 630; V_oGlu_b_basal = 273; V_oCys_b_basal = 70; k_out_cys = 1; parameter_1 (Vm_ODC) = 72.2557; parameter_2 (Vm_SSAT) = 42.2854; parameter_3 (Vm_SAMDC) = 21.134; parameter_4 (ANTZ) = 0.584978
parameter_5 (Ke_POL) = 1; parameter_6 (Kd_ODC) = 3; parameter_7 (Ks_ODC) = 300; parameter_8 (Kd_SSAT) = 12; parameter_9 (Ks_SSAT) = 0.06; parameter_10 (Kd_SAMDC) = 1.2; parameter_11 (Ks_SAMDC) = 60; parameter_12 (Kd_ANTZ) = 0.02; parameter_13 (Ks_ANTZ) = 0.02; parameter_16 (R) = 0.24; parameter_19 (Vm_MATII) = 220

Initial assignments
- c_thf = Fol / (2 * 3 / 4) - (c_5mf + c_2cf + c_1cf + c_10f + c_dhf)
- m_thf = Fol / (2 * 1 / 4) - (m_2cf + m_1cf + m_10f)